Organism: Homo sapiens

Receptors in cell-cell communication lists:
1. CHRM3 (Muscarinic acetylcholine receptor M3): listed by LRdb, Ramilowski 2015, iTALK; putative

Ligand: HHLA3